TIR1 (SGD:S000000813)
Organism: Saccharomyces cerevisiae S288C
Type: Gene Ontology causal activity model

Other statements:
- TIR1 (located in cell periphery) [high throughput direct assay: PMID 26928762]
- TIR1 (located in fungal-type vacuole) [high throughput direct assay: PMID 26928762]